Organism: Mus musculus

Ligands in cell-cell communication lists:
- Artn (Artemin): listed by CellChatDB v2, LIANA mouse consensus; GDNF signalling; secreted signaling; PMID 11544105

Receptor: Gfra3+Ret